Deciphering the nonsense-mediated mRNA decay pathway to identify cancer cell vulnerabilities for effective cancer therapy
Deciphering the nonsense-mediated mRNA decay pathway to identify cancer cell vulnerabilities for effective cancer therapy. Roberta Bongiorno, et al. J Exp Clin Cancer Res. 2021;40:376. PMC8638473, F1

Pro- and anti-tumor effects of NMD inhibition. NMD has been shown to play a critical role in tumors, displaying, at the same time, a pro-tumor and tumor suppressor activity, depending on the genetic context and tumor microenvironment. NMD, degrading mRNAs with a PTC, protects cells from the formation of potentially toxic proteins. Indeed NMD pathway inhibition results in tumor cell toxicity due to the accumulation of mutated protein. Moreover, immunogenic peptides, derived from these proteins, could act as neoantigens able to activate T-cell response against tumor cells, inducing so an immune-dependent reduction of tumor growth. Furthermore, NMD physiologically regulates genes involved in DNA damage response, so NMD inhibition results in a reduction of tumor capacity to respond to DNA damage and in a greater sensitivity to chemotherapy. On the other hand, for its tumor-suppressor role, NMD is often inhibited by microenvironmental cues, as hypoxia or oxidative stress, determining an increased expression of ISR components, like ATF3 and CHOP, or antioxidant agent such as SLC7A11. In this way, NMD inhibition protects cancer cells from elevated level of ROS and reduced oxygen concentration allowing tumor adaptation to stress conditions. Moreover, impaired NMD was found to favor activation of the NF-kB pathway so inducing an inflammatory state and favoring tumor cell survival. Adapted from BioRender.com
